RHEA:73963: (2E,6E)-farnesyl diphosphate = aristolene + diphosphate

Participants:
- (2E,6E)-farnesyl diphosphate [2-trans,6-trans-farnesyl diphosphate(3−)]: CHEBI:175763; formula C15H25O7P2, charge -3; SMILES CC(C)=CCC/C(C)=C/CC/C(C)=C/COP(=O)([O-])OP(=O)([O-])[O-]
- aristolene [(-)-Aristolene]: CHEBI:167397; formula C15H24, charge 0; SMILES CC1CCCC2=CCC3C(C3(C)C)C21C
- diphosphate [diphosphate(3−)]: CHEBI:33019; formula HO7P2, charge -3; SMILES O=P([O-])([O-])OP(=O)([O-])O
Reaction SMILES (left to right): CC(C)=CCC/C(C)=C/CC/C(C)=C/COP(=O)([O-])OP(=O)([O-])[O-]>>CC1CCCC2=CCC3C(C3(C)C)C21C.O=P([O-])([O-])OP(=O)([O-])O
Status: approved, chemically balanced.

Enzymes curated in Swiss-Prot (1 proteins, 1 organisms):
- Dictyostelium discoideum (Social amoeba): TPS3, Terpene synthase 3 (Q86II4; physiological direction left-to-right; experimental; PMID:27790999)

Literature: PMID:27790999
